Alpha-ribazole biosynthesis in Cereibacter sphaeroides (strain ATCC 17029 / ATH 2.4.9) (Rhodobacter sphaeroides)

Class: Nucleoside biosynthesis

Sub-pathway: alpha-ribazole from 5,6-dimethylbenzimidazole
Step 1 of 2: Nicotinate-nucleotide--dimethylbenzimidazole phosphoribosyltransferase, gene cobT (Rsph17029_1091), UniProt A3PIN5, EC 2.4.2.21
  5,6-dimethylbenzimidazole + nicotinate beta-D-ribonucleotide = alpha-ribazole 5'-phosphate + nicotinate + H(+) [RHEA:11196]
  Evidence for the pathway: by sequence model
